poly-beta-1,6-N-acetyl-D-glucosamine N-deacetylase
KEGG ortholog K21478
Symbol: icaB
EC: 3.5.1.-

[Functional classification]
* KEGG Orthology (KO) > Not Included in Pathway or Brite > Unclassified: metabolism > Enzymes with EC numbers

[Cross-references]
* COG: COG0726

[References]
* Gerke C et al. Characterization of the N-acetylglucosaminyltransferase activity involved in the biosynthesis of the Staphylococcus epidermidis polysaccharide intercellular adhesin. J Biol Chem 273:18586-93 (1998) PMID:9660830
* Pokrovskaya V et al. Functional characterization of Staphylococcus epidermidis IcaB, a de-N-acetylase important for biofilm formation. Biochemistry 52:5463-71 (2013) doi:10.1021/bi400836g
